Candidate Homo sapiens genes, from OCR of the figure and alias matching: BCL11B, TNFSF10, BCL2L1, SPP1, CREBBP, BAX, FADD

Caption: Schematic representation of the regulatory network of apoptosis in BCL11B and its related genes. (a) BCL2L1 is affected by the BCL11B gene in transcriptional regulation. (b, d) BCL11B and BCL2L1 participate in the same protein-protein interactions, along with competitive downstream target proteins. BCL2L1 (Bcl-xL) normally interferes with the mitochondrial programmed cell death pathway by sequestering proapoptotic proteins such as BCL2-associated × protein (BAX) and BCL2-antagonist/killer 1 (BAK1; BAK), suggesting that BAX/BAK may be competitive target proteins downstream of BCL11B. (c) The SPP1 gene may be a target of the BCL11B gene in transcriptional regulation: it plays a consistent role in anti-apoptotic effects with the BCL11B gene by decreasing mitochondrial cytochrome c release.
Paper: Analysis of the expression pattern of the BCL11B gene and its relatives in patients with T-cell acute lymphoblastic leukemia. Xin Huang, et al. J Hematol Oncol. 2010;3:44-44. PMC2992472, Figure 4
Pathway figure: The regulatory network of apoptosis in BCL11B and its related genes
